A drug group

## Class
- Antibacterial

Name of this drug group: beta-Lactamase sensitive penicillin
KEGG drug group DG01778

## Members
- Benzylpenicillin
- D02336  Benzylpenicillin (INN)
- D01053  Penicillin G potassium (USP); Benzylpenicillin potassium (JP18)  <JP/US>
- D02157  Penicillin G benzathine (USP); Benzylpenicillin benzathine hydrate (JP18)  <JP/US>
- D02461  Penicillin G procaine (USP)
- D05408  Penicillin G sodium (USP)  <US>
- D07712  Clemizole penicillin (INN)
- Phenoxymethylpenicillin
- D05411  Penicillin V (USP); Phenoxymethylpenicillin (INN)
- D00497  Penicillin V potassium (USP); Phenoxymethylpenicillin potassium (JAN)  <US>
- D02405  Penicillin V benzathine (USP)
- D02506  Phenoxymethylpenicillin benzathine (JAN)
- D05413  Penicillin V hydrabamine (USP)
- D08360  Phenoxymethylpenicillin calcium
- Propicillin
- D08438  Propicillin (BAN)
- D01649  Propicillin potassium (JAN)
- Azidocillin
- D07235  Azidocillin (INN)
- D07484  Azidocillin sodium salt
- Pheneticillin
- D08350  Pheneticillin (INN)
- D01178  Phenethicillin potassium (JP18)
- D05406  Penamecillin (USAN/INN)
- Clometocillin
- D07236  Clometocillin (INN)
- D07735  Clometocillin potassium
- D08329  Penethamate hydriodide (BAN)

## Comment
- ATC code: J01CE
